Candidate Homo sapiens genes, from OCR of the figure and alias matching: CASP5, BAX, CASP1, CASP2, CASP4, TP53, CASP3, CASP9, CASP10, CASP7, CASP12, CASP14, CASP6, CASP8

Caption: . A schematic summary of apoptotic pathway of a novel carbazole compound (Z)-4-[9-ethyl-9aH-carbazol-3-yl) amino] pent-3-en-2-one on A549 lung cancer cells.
Paper: Cytotoxic Effect of a Novel Synthesized Carbazole Compound on A549 Lung Cancer Cell Line. Refilwe P. Molatlhegi, et al. PLoS One. 2015;10(7):e0129874. PMC4489925, Fig 9
Pathway figure: Cytotoxic Effect of a Novel Synthesized Carbazole Compound on A549 Lung Cancer Cell Line
